Premithramycinone (cpd09136) in ModelSEED biochemistry

formula C21H17O9, charge -1, mass 413.0; SMILES CO[C@@H]1C([O-])=C(C(C)=O)C(=O)[C@@]2(O)C(=O)c3c(cc4cc(O)cc(O)c4c3O)C[C@@H]12; InChIKey YGEWGLOEJMBKRL-NKTYFGPESA-M

Synonyms: premithracinone

KEGG C12383; MetaCyc CPD-13965

Formed in:
- S-Adenosyl-L-methionine + 4-Demethylpremithramycinone <=> S-Adenosyl-homocysteine + H+ + Premithramycinone (rxn04547, EC 2.1.1.-)
- H2O [inside] + ATP [inside] + Premithramycinone [inside] => ADP [inside] + Phosphate [inside] + H+ [inside] + Premithramycinone [outside] (rxn18787, EC 3.6.3.44)
- S-Adenosyl-L-methionine + 4-demethylpremithracinone <=> S-Adenosyl-homocysteine + H+ + Premithramycinone (rxn23639, EC 2.1.1.-)
Consumed in:
- Premithramycinone + dTDP-beta-D-olivose <=> H+ + dTDP + Premithramycin A1 (rxn04548)
- dTDP-D-olivose + Premithramycinone <=> H+ + dTDP + Premithramycin A1 (rxn13989, EC 2.4.1.-)